# Methylparaben sodium (NF)
KEGG drug D02458

Properties
- Formula: C8H7O3. Na
- Exact mass: 174.0293
- Mol weight: 174.13

Efficacy
- Pharmaceutic aid (antimicrobial preservative)

Comment
- Chemical structure group: DG02872

Cross-references
- CAS: 5026-62-0
- PubChem: 7849515
- LigandBox: D02458
- NIKKAJI: J181.454K
